microRNA: hsa-miR-6746-5p
Species: Homo sapiens
Database: miRTarBase
Content: experimentally tested microRNA to target interactions; genes are those of the organism named

Weak evidence from HITS-CLIP, PMID 19536157 (2):
SRCIN1, MAP3K9

Weak evidence from HITS-CLIP, PMID 23313552 (68):
- MXRA7 (matrix remodeling associated 7)
- POPDC1 (popeye domain cAMP effector 1)
- RAD51 (RAD51 recombinase)
- TXNDC16 (thioredoxin domain containing 16)
- AS3MT (arsenite methyltransferase)
- ZSWIM1 (zinc finger SWIM-type containing 1)
- MRI1 (methylthioribose-1-phosphate isomerase 1)
- GTPBP10 (GTP binding protein 10)
- SINHCAF (SIN3-HDAC complex associated factor)
- HJURP (Holliday junction recognition protein)
- C6orf141 (chromosome 6 open reading frame 141)
- RPF2 (ribosome production factor 2 homolog)
- BRIX1 (biogenesis of ribosomes BRX1)
- PAK1IP1 (PAK1 interacting protein 1)
- SEPHS1 (selenophosphate synthetase 1)
- CCDC120 (coiled-coil domain containing 120)
- OR51E2 (olfactory receptor family 51 subfamily E member 2)
- ACBD7 (acyl-CoA binding domain containing 7)
- RNASEH2B (ribonuclease H2 subunit B)
- APOL6 (apolipoprotein L6)
- ADAT1 (adenosine deaminase tRNA specific 1)
- TPM3 (tropomyosin 3)
- SCARF1 (scavenger receptor class F member 1)
- PLEKHG2 (pleckstrin homology and RhoGEF domain containing G2)
- TCF23 (transcription factor 23)
- SPAST (spastin)
- GSTCD (glutathione S-transferase C-terminal domain containing)
- RGS9BP (regulator of G protein signaling 9 binding protein)
- SLC15A1 (solute carrier family 15 member 1)
- AKNA (AT-hook transcription factor)
- SRD5A1 (steroid 5 alpha-reductase 1)
- SLC36A2 (solute carrier family 36 member 2)
- NOTO (notochord homeobox)
- PACS2 (phosphofurin acidic cluster sorting protein 2)
- NEK9 (NIMA related kinase 9)
- PLCXD1 (phosphatidylinositol specific phospholipase C X domain containing 1)
- APAF1 (apoptotic peptidase activating factor 1)
- ZNF99 (zinc finger protein 99)
- UMPS (uridine monophosphate synthetase)
- ERN1 (endoplasmic reticulum to nucleus signaling 1)
- BPNT1 (3'(2'), 5'-bisphosphate nucleotidase 1)
- IKBKG (inhibitor of nuclear factor kappa B kinase regulatory subunit gamma)
- PSMC4 (proteasome 26S subunit, ATPase 4)
- SLC35D2 (solute carrier family 35 member D2)
- NPR1 (natriuretic peptide receptor 1)
- CDC73 (cell division cycle 73)
- ALG10B (ALG10 alpha-1,2-glucosyltransferase B)
- MICOS10 (mitochondrial contact site and cristae organizing system subunit 10)
- MICA (MHC class I polypeptide-related sequence A)
- E2F2 (E2F transcription factor 2)
- ATP6V0D2 (ATPase H+ transporting V0 subunit d2)
- CENPM (centromere protein M)
- PARP2 (poly(ADP-ribose) polymerase 2)
- RAB13 (RAB13, member RAS oncogene family)
- QDPR (quinoid dihydropteridine reductase)
- PLA2G4A (phospholipase A2 group IVA)
- STEEP1 (STING1 ER exit protein 1)
- TMCO1 (transmembrane and coiled-coil domains 1)
- GABPB1 (GA binding protein transcription factor subunit beta 1)
- POLR1E (RNA polymerase I subunit E)
- EXOSC2 (exosome component 2)
- PDP2 (pyruvate dehydrogenase phosphatase catalytic subunit 2)
- SLC24A4 (solute carrier family 24 member 4)
- AP1S3 (adaptor related protein complex 1 subunit sigma 3)
- ZNF589 (zinc finger protein 589)
- KIAA1328 (KIAA1328)
- MRNIP (MRN complex interacting protein)
- MRPS30 (mitochondrial ribosomal protein S30)

Weak evidence from HITS-CLIP, PMID 23706177 (13):
CASP8 SCAI TSLIG1 EMILIN2 GTF3C6 PAQR7 ZNF383 HASPIN PSD4 ZNF738 ABHD15 DTX3L SNRPD1

Weak evidence from HITS-CLIP, PMID 23824327 (33):
ABCF1, ANP32E, BAZ2B, BLOC1S3, BROX, CBX5, EMC2, FUT2, GATA6, GRSF1, IPCEF1, LY6G5B, MAK, NDUFA7, NMUR1, PATJ, POLR1G, PTDSS2, RABAC1, SHOX, SLC30A6, SNAPC3, STX7, THAP1, TMEM59,
TRAF1, TRPM7, TVP23C, WDR73, ZNF260, ZNF639, ZNF669, ZNF681

Weak evidence from HITS-CLIP, PMID 27418678 (4):
LPP MARVELD2 SLC25A53 STX4

Weak evidence from PAR-CLIP, PMID 20371350 (5):
- TRIM29 (tripartite motif containing 29)
- EN2 (engrailed homeobox 2)
- KDM6B (lysine demethylase 6B)
- FMNL3 (formin like 3)
- NIBAN2 (niban apoptosis regulator 2)

Weak evidence from PAR-CLIP, PMID 21572407 (2):
MTHFD2, NCAPG2

Weak evidence from PAR-CLIP, PMID 23446348 (4):
CDC14B, PDGFRA, PPP1R15B, VPS26C

Weak evidence from PAR-CLIP, PMID 23592263 (34):
OSBPL2, ZNF28, TJP3, ZNF585B, AVL9, VPS37B, FAM162A, XPNPEP3, ALG9, TMEM170B, HAUS3, HPCAL1, SNORC, C10orf55, MSN, GJB1, ASTN2, EN1, DNAL1, AQP2, SPOPL, GPRC5A, TASOR, HAVCR1, DHODH,
RPH3AL, TEX261, TRAF3, SRGAP1, CCDC117, ZBTB34, ARC, JOSD1, ZNF843

Weak evidence from PAR-CLIP, PMID 24398324 (1):
- PLCG2 (phospholipase C gamma 2)

Weak evidence from PAR-CLIP, PMID 26701625 (13):
ADGRB2, FBXW8, KDM2A, LNX2, MAP2K7, MLLT1, MYO18A, NFIX, PPP6R1, SETD1B, SPRY4, SRSF2, TERF2

Weak evidence from PAR-CLIP, PMID 27292025 (27):
FDXACB1, PRXL2B, TIPIN, ATM, RNF125, NT5DC3, DYNC1LI2, RTL8C, BTLA, CPM, MED7, KNL1, NDRG3, ZNF207, SHMT1, LDLR, PTGR2, F2, SH3RF2, BCKDK, SFMBT2, DSN1, LETM1, TMEM170A, SLC41A2,
TBC1D15, TMPRSS4
